2-thiomalic acid
Mus musculus, Comparative Toxicogenomics Database, MeSH C046062

Interactions in context:
- 2-thiomalic acid promotes the reaction [Asbestos, Crocidolite results in increased secretion of TNF protein] (PMID 10486238)
